Hexachlorocyclohexane
Oreochromis niloticus, Comparative Toxicogenomics Database, MeSH D001556

Hexachlorocyclohexane results in increased expression of mRNA:
- CSNK2A1, F5, IGHD (PMID 19403169)

Interactions in context:
- [Hexachlorobenzene co-treated with Hexachlorocyclohexane co-treated with Polychlorinated Biphenyls co-treated with 2,4-dichlorophenol co-treated with 2,4,6-trichlorophenol] results in increased expression of CYP1A protein (PMID 16152969)
